MNXR147590: diacylglycerol O-acyltransferase

Reaction: CoA (MNXM727276) + Triacylglycerol (MNXM732998) = Acyl-CoA (MNXM729254) + 1,2-Diacyl-sn-glycerol (MNXM738563)
Not balanced or not checked.
EC numbers: 2.3.1.20 (diacylglycerol O-acyltransferase)

The same reaction in each source database:
- SABIO-RK 2221: Coenzyme A + Triacylglycerol = Acyl-CoA + 1,2-Diacyl-sn-glycerol
